Pathway figure: Transcriptional cofactor p300 is required for LS-induced expression of KCa2.3
Paper: Laminar shear stress alters endothelial KCa2.3 expression in H9c2 cells partially via regulating the PI3K/Akt/p300 axis. Guojian Li, et al. Int J Mol Med. 2019 Mar;43(3):1289-1298. PMC6365081, F5

Caption: Transcriptional cofactor p300 is required for LS-induced expression of KCa2.3. (A) An overview of the ChIP procedure. Generally, cells are initially treated with a cross-linking agent that covalently links DNA-interacting proteins to the DNA. The genomic DNA is then isolated and sheared by sonication to yield a suitable fragment size distribution. An antibody that specifically recognizes the protein of interest is then added, and immunoprecipitation is used to isolate specific protein-DNA complexes. The cross-links are then reversed, and the DNA fragments are purified and subjected to PCR analysis. (B-a) Schematic of the KCa2.3 genomic DNA region. The square boxes indicate the DNA region amplified by PCR in the ChIP assay. (B-b) Time dependence of LS-stimulated recruitment of p300 to the KCa2.3 promoter as measured in ChIP assays. The cells were treated with LS for the indicated times. The precipitated KCa2.3 promoter region (-688 to -203 bp) was amplified by PCR. The figure represents one of at least three individual experiments. The proximal KCa2.3 promoter region (-688 to -203 bp) was amplified by PCR following ChIP. Mouse IgG represents negative control. The ChIP experiments were repeated three times. (C) Proposed model of LS-induced KCa2.3 activation in H9c2 cells. Under normal conditions, KCa2.3 is expressed at a basal level. When cells are subjected to LS, p300 is recruited to the KCa2.3 promoter, where it activates KCa2.3 transcription. LS results in activation of the PI3K/Akt cascade and recruitment of p300 to the promoter of the KCa2.3 promoter. KCa2.3 transcription is regulated in a p300-dependent manner by a PI3K/Akt cascade. This signaling pathway may contribute to the sustained expression of KCa2.3 in H9c2 cells. p300, histone acetyltransferase p300; ChIP, chromatin immunoprecipitation; PCR, polymerase chain reaction; LS, laminar shear stress condition; PI3K, phosphoinositide 3-kinase; Akt, protein kinase B; KCa, Ca2+-activated K+ channels.
